Lipid biosynthesis in cancer cells
3D Growth of Cancer Cells Elicits Sensitivity to Kinase Inhibitors but Not Lipid Metabolism Modifiers. Dylan T. Jones, et al. Mol Cancer Ther. 2019 Feb;18(2):376-388. PMC6611711, F1

Lipid biosynthesis in cancer cells. FAs are required by cells to build cell membrane as phospholipids and for energy storage as TG, which is stored in LDs and catabolized in the mitochondria through β-oxidation to provide energy. Lipids can be transported from extracellular source or synthesized by cells using glucose, glutamine, and acetate as carbon source. Cell signaling pathways can also increase lipid biosynthesis. Ligand binding to RTK, which activates PI3K phosphorylation of PIP2 to PIP3, activates AKT and mTOR pathway resulting in activation of the transcription factor SREBP. SREBP can upregulate citrate transporter SLC25A1 and lipid synthesis enzymes ACLY, ACSS2, ACC, FASN, and SCD. Hypoxia also plays a part in lipid biosynthesis, where Hif-1α upregulates glucose uptake, several enzymes in lipid biosynthesis, and reduces flux of glucose to acetyl-CoA through the mitochondria by upregulating PDHK1/4, kinase that inhibits PDH. Enzymes colored in yellow were those targeted with inhibitors. Metabolites are in square white boxes, enzymes are in oval boxes, transcription factors are in hexagonal boxes, and metabolic pathways are in bold and italics. Red arrows represent upregulation of expression by transcription factors.

Automatic matches of the figure's words to Homo sapiens gene names (unchecked): TG, FAS, MTOR, SCD, ACSS2, ACLY, SLC25A11
